dothistromin biosynthetic gene cluster (FunBGCs FBGC00584)

Organism: Dothistroma septosporum NZE10
Core enzymes: none

Genes, in cluster order
- ver1 (DOTSEDRAFT_192193; EME39093.1; 263 aa, -): short-chain dehydrogenase/reductase Ver1
- dotB (DOTSEDRAFT_75412; EME38644.1; 414 aa, +): peroxidase DotB
- dotC (DOTSEDRAFT_75413; EME38645.1; 580 aa, -): major facilitator superfamily transporter DotC
- dotD (DOTSEDRAFT_75414; EME38646.1; 322 aa, +): thioesterase DotD

References: PMID 23209441, doi:10.1371/journal.pgen.1003088